Oxygen
Nannospalax judaei, Comparative Toxicogenomics Database, MeSH D010100

Oxygen deficiency results in increased expression of mRNA:
- MSRA, MSRB3 (PMID 22230185)

Oxygen results in increased expression of mRNA:
- MSRB1, MSRB3 (PMID 22230185)

Effects on cell and tissue processes:
- Oxygen deficiency results in increased peptidyl-methionine oxidation, in Brain (PMID 22230185)
- Oxygen deficiency results in increased peptidyl-methionine oxidation, in Liver (PMID 22230185)
